Dextromethorphan
Homo sapiens, Comparative Toxicogenomics Database, MeSH D003915

Dextromethorphan results in increased secretion of protein:
- CCL2, CXCL8, HEXB, TNF (PMID 32871113)

Dextromethorphan results in decreased activity of protein:
- KCNH2 (PMID 19034038)

Dextromethorphan binds to protein:
- MRGPRX2 (PMID 32871113)

Interactions in context:
- CYP1A2 protein affects the metabolism of Dextromethorphan (PMID 15199075)
- CYP2C19 protein affects the metabolism of Dextromethorphan (PMID 15286053)
- [5-bromotryptamine analog results in decreased activity of CYP2D6 protein] which results in decreased metabolism of Dextromethorphan (PMID 26599973)
- [5-chlorotryptamine analog results in decreased activity of CYP2D6 protein] which results in decreased metabolism of Dextromethorphan (PMID 26599973)
- [5-fluoro-alpha-methyltryptamine analog results in decreased activity of CYP2D6 protein] which results in decreased metabolism of Dextromethorphan (PMID 26599973)
- [5-fluoro-alpha-methyltryptamine results in decreased activity of CYP2D6 protein] which results in decreased metabolism of Dextromethorphan (PMID 26599973)
- [5-fluorotryptamine analog results in decreased activity of CYP2D6 protein] which results in decreased metabolism of Dextromethorphan (PMID 26599973)
- [5-methoxy-N,N-diisopropyltryptamine analog results in decreased activity of CYP2D6 protein] which results in decreased metabolism of Dextromethorphan (PMID 26599973)
- [5-methyltryptamine analog results in decreased activity of CYP2D6 protein] which results in decreased metabolism of Dextromethorphan (PMID 26599973)
- [7-methyltryptamine analog results in decreased activity of CYP2D6 protein] which results in decreased metabolism of Dextromethorphan (PMID 26599973)
- CYP2D6 gene polymorphism results in increased susceptibility to Dextromethorphan (PMID 21228393)
- CYP2D6 mRNA results in increased metabolism of Dextromethorphan (PMID 29555536)
- [CYP2D6 mRNA results in increased metabolism of Dextromethorphan] which results in increased chemical synthesis of Dextrorphan (PMID 29555536)
- CYP2D6 polymorphism affects the metabolism of Dextromethorphan (PMID 18359183)
- CYP2D6 protein affects the metabolism of Dextromethorphan (PMID 14586384, 15025748, 15199075)
- CYP2D6 protein polymorphism affects the metabolism of Dextromethorphan (PMID 11823760, 9429230)
- CYP2D6 protein results in decreased methylation of Dextromethorphan (PMID 12433797, 15863898, 17470523)
- CYP2D6 protein results in increased metabolism of Dextromethorphan (PMID 10911933, 15155557, 15370959)
- [CYP2D6 protein results in increased metabolism of Dextromethorphan] which results in increased chemical synthesis of Dextrorphan (PMID 32198085)
- [Fluoxetine results in decreased activity of CYP2D6 protein] which results in decreased metabolism of Dextromethorphan (PMID 26599973)
- [indopan analog results in decreased activity of CYP2D6 protein] which results in decreased metabolism of Dextromethorphan (PMID 26599973)
- [indopan results in decreased activity of CYP2D6 protein] which results in decreased metabolism of Dextromethorphan (PMID 26599973)
- [Methoxydimethyltryptamines analog results in decreased activity of CYP2D6 protein] which results in decreased metabolism of Dextromethorphan (PMID 26599973)
- Nicardipine inhibits the reaction [CYP2D6 protein results in decreased methylation of Dextromethorphan] (PMID 15863898)
- [N,N-diallyl-5-methoxytryptamine results in decreased activity of CYP2D6 protein] which results in decreased metabolism of Dextromethorphan (PMID 26599973)
- [N,N-diisopropyltryptamine analog results in decreased activity of CYP2D6 protein] which results in decreased metabolism of Dextromethorphan (PMID 26599973)
- notopterol inhibits the reaction [CYP2D6 protein results in increased metabolism of Dextromethorphan] (PMID 32198085)
- notopterol inhibits the reaction [[CYP2D6 protein results in increased metabolism of Dextromethorphan] which results in increased chemical synthesis of Dextrorphan] (PMID 32198085)
- Paroxetine inhibits the reaction [CYP2D6 protein results in increased metabolism of Dextromethorphan] (PMID 21915887)
- [Paroxetine results in decreased activity of CYP2D6 protein] which results in decreased metabolism of Dextromethorphan (PMID 26599973)
- Plant Extracts inhibits the reaction [CYP2D6 protein affects the metabolism of Dextromethorphan] (PMID 15930738)
- Quinidine inhibits the reaction [CYP2D6 protein results in increased metabolism of Dextromethorphan] (PMID 16595712, 21915887, 23850985)
- [Quinidine results in decreased activity of CYP2D6 protein] which results in decreased metabolism of Dextromethorphan (PMID 26599973)
- raubasine inhibits the reaction [CYP2D6 protein affects the metabolism of Dextromethorphan] (PMID 15930738)
- Resveratrol inhibits the reaction [CYP2D6 protein results in increased metabolism of Dextromethorphan] (PMID 20716633)
- sarpogrelate inhibits the reaction [CYP2D6 protein results in decreased methylation of Dextromethorphan] (PMID 24167220)
- sarpogrelate metabolite inhibits the reaction [CYP2D6 protein results in decreased methylation of Dextromethorphan] (PMID 24167220)
- serpentine (alkaloid) inhibits the reaction [CYP2D6 protein affects the metabolism of Dextromethorphan] (PMID 15930738)
- [Tryptamines analog results in decreased activity of CYP2D6 protein] which results in decreased metabolism of Dextromethorphan (PMID 26599973)
- CYP3A4 protein affects the metabolism of Dextromethorphan (PMID 15988119)
- CYP3A4 protein results in decreased methylation of Dextromethorphan (PMID 15383492)
- CYP3A4 protein results in increased metabolism of Dextromethorphan (PMID 16595712, 17267297)
- CYP3A4 protein results in increased oxidation of Dextromethorphan (PMID 15383492)
- Dextromethorphan inhibits the reaction [[retrorsine co-treated with NADP] results in decreased activity of CYP3A4 protein] (PMID 19818743)
- CYP3A5 protein affects the metabolism of Dextromethorphan (PMID 15988119)
- CYP3A5 protein results in decreased methylation of Dextromethorphan (PMID 15383492)
- CYP3A5 protein results in increased oxidation of Dextromethorphan (PMID 15383492)
- CYP46A1 protein results in decreased methylation of Dextromethorphan (PMID 14640697)
- MRGPRX2 protein affects the reaction [Dextromethorphan results in increased secretion of HEXB protein] (PMID 32871113)
- MRGPRX2 protein affects the susceptibility to Dextromethorphan (PMID 32871113)
- NAT2 protein affects the metabolism of Dextromethorphan (PMID 15199075)
- Dextromethorphan inhibits the reaction [SLC22A2 protein results in increased uptake of 4-(4-dimethylaminostyryl)-1-methylpyridinium] (PMID 21599003)
- XDH protein affects the metabolism of Dextromethorphan (PMID 15199075)

Effects on cell and tissue processes:
- [Dextromethorphan co-treated with Tretinoin] results in increased cell death, in Lung, Cell Line, Tumor (PMID 26498558)
- Dextromethorphan results in increased cell death, in Cell Line, Tumor (PMID 6748373, 6887645)
- Dextromethorphan affects cellular calcium ion homeostasis, in Mast Cells, Cell Line, Intracellular Space (PMID 32871113)
- Dextromethorphan inhibits the reaction [Ibotenic Acid affects cellular calcium ion homeostasis], in Neurons (PMID 33713149)
- Dextromethorphan inhibits the reaction [N-Methylaspartate affects cellular calcium ion homeostasis], in Neurons (PMID 33713149)
- Dextromethorphan results in decreased cholesterol biosynthetic process, in Cell Line, Tumor (PMID 6748373)
- Dextromethorphan affects cholesterol homeostasis, in Cell Line, Tumor (PMID 6748373)
- Dextromethorphan affects endoplasmic reticulum organization, in CA1 Region, Hippocampal (PMID 28916251)
- Dizocilpine Maleate inhibits the reaction [Dextromethorphan affects endoplasmic reticulum organization], in CA1 Region, Hippocampal (PMID 28916251)
- traxoprodil mesylate inhibits the reaction [Dextromethorphan affects endoplasmic reticulum organization], in CA1 Region, Hippocampal (PMID 28916251)
- Dextromethorphan results in decreased fatty acid biosynthetic process, in Cell Line, Tumor (PMID 6748373)
- Dextromethorphan affects fatty acid homeostasis, in Cell Line, Tumor (PMID 6748373)
- Dextromethorphan affects Golgi organization, in CA1 Region, Hippocampal (PMID 28916251)
- Dizocilpine Maleate inhibits the reaction [Dextromethorphan affects Golgi organization], in CA1 Region, Hippocampal (PMID 28916251)
- traxoprodil mesylate inhibits the reaction [Dextromethorphan affects Golgi organization], in CA1 Region, Hippocampal (PMID 28916251)
- Dextromethorphan results in increased histamine secretion, in Mast Cells, Cell Line (PMID 32871113)
- MRGPRX2 protein affects the reaction [Dextromethorphan results in increased histamine secretion], in Mast Cells, Cell Line (PMID 32871113)
- Dextromethorphan results in increased mast cell degranulation, in Mast Cells, Cell Line (PMID 32871113)
- [[Acetylcysteine co-treated with N(alpha)-acetyllysine] results in increased negative regulation of monooxygenase activity] which results in decreased oxidation of Dextromethorphan, in Microsomes, Liver (PMID 28726718)
- [[[Acetylcysteine co-treated with N(alpha)-acetyllysine] results in increased negative regulation of monooxygenase activity] which results in decreased oxidation of Dextromethorphan] which results in decreased chemical synthesis of Dextrorphan, in Microsomes, Liver (PMID 28726718)
- [Acetylcysteine results in increased negative regulation of monooxygenase activity] which results in decreased oxidation of Dextromethorphan, in Microsomes, Liver (PMID 28726718)
- [[Acetylcysteine results in increased negative regulation of monooxygenase activity] which results in decreased oxidation of Dextromethorphan] which results in decreased chemical synthesis of Dextrorphan, in Microsomes, Liver (PMID 28726718)
- [Ascorbic Acid results in increased negative regulation of monooxygenase activity] which results in decreased oxidation of Dextromethorphan, in Microsomes, Liver (PMID 28726718)
- [[Ascorbic Acid results in increased negative regulation of monooxygenase activity] which results in decreased oxidation of Dextromethorphan] which results in decreased chemical synthesis of Dextrorphan, in Microsomes, Liver (PMID 28726718)
- [Dithiothreitol results in increased negative regulation of monooxygenase activity] which results in decreased oxidation of Dextromethorphan, in Microsomes, Liver (PMID 28726718)
- [[Dithiothreitol results in increased negative regulation of monooxygenase activity] which results in decreased oxidation of Dextromethorphan] which results in decreased chemical synthesis of Dextrorphan, in Microsomes, Liver (PMID 28726718)
- [Mercaptoethanol results in increased negative regulation of monooxygenase activity] which results in decreased oxidation of Dextromethorphan, in Microsomes, Liver (PMID 28726718)
- [[Mercaptoethanol results in increased negative regulation of monooxygenase activity] which results in decreased oxidation of Dextromethorphan] which results in decreased chemical synthesis of Dextrorphan, in Microsomes, Liver (PMID 28726718)
- [morpholine results in increased negative regulation of monooxygenase activity] which results in decreased oxidation of Dextromethorphan, in Microsomes, Liver (PMID 28726718)
- [[morpholine results in increased negative regulation of monooxygenase activity] which results in decreased oxidation of Dextromethorphan] which results in decreased chemical synthesis of Dextrorphan, in Microsomes, Liver (PMID 28726718)
- [N-methylpiperidine results in increased negative regulation of monooxygenase activity] which results in decreased oxidation of Dextromethorphan, in Microsomes, Liver (PMID 28726718)
- [[N-methylpiperidine results in increased negative regulation of monooxygenase activity] which results in decreased oxidation of Dextromethorphan] which results in decreased chemical synthesis of Dextrorphan, in Microsomes, Liver (PMID 28726718)
- [thiocyanate results in increased negative regulation of monooxygenase activity] which results in decreased oxidation of Dextromethorphan, in Microsomes, Liver (PMID 28726718)
- [[thiocyanate results in increased negative regulation of monooxygenase activity] which results in decreased oxidation of Dextromethorphan] which results in decreased chemical synthesis of Dextrorphan, in Microsomes, Liver (PMID 28726718)
- Dextromethorphan affects nuclear membrane organization, in CA1 Region, Hippocampal (PMID 28916251)
- Dizocilpine Maleate inhibits the reaction [Dextromethorphan affects nuclear membrane organization], in CA1 Region, Hippocampal (PMID 28916251)
- traxoprodil mesylate inhibits the reaction [Dextromethorphan affects nuclear membrane organization], in CA1 Region, Hippocampal (PMID 28916251)
- [CYP2D6 protein results in increased oxidative demethylation] which results in decreased methylation of Dextromethorphan (PMID 16595712)
- [CYP3A4 protein results in increased oxidative demethylation] which results in decreased methylation of Dextromethorphan (PMID 16595712)
- Quinidine inhibits the reaction [[CYP2D6 protein results in increased oxidative demethylation] which results in decreased methylation of Dextromethorphan] (PMID 16595712)
- [tris(2-carboxyethyl)phosphine results in increased positive regulation of monooxygenase activity] which results in increased oxidation of Dextromethorphan, in Microsomes, Liver (PMID 28726718)
- [[tris(2-carboxyethyl)phosphine results in increased positive regulation of monooxygenase activity] which results in increased oxidation of Dextromethorphan] which results in increased chemical synthesis of Dextrorphan, in Microsomes, Liver (PMID 28726718)
- Dextromethorphan results in decreased regulation of blood pressure, in Cardiovascular System (PMID 15041587)
- Dextromethorphan results in decreased regulation of heart rate, in Cardiovascular System (PMID 15041587)
- Dextromethorphan results in decreased triglyceride biosynthetic process, in Cell Line, Tumor (PMID 6748373)
- Dextromethorphan affects triglyceride homeostasis, in Cell Line, Tumor (PMID 6748373)
